Terpenoid compounds metabolism in Lacticaseibacillus casei
Subsystem of Koduru2022 - Lactobacillus casei LC5 (BioModels MODEL2210190003), a genome-scale metabolic model of Lacticaseibacillus casei. It holds 23 reactions and 23 genes.

- Coenzyme A + (R)-Mevalonate + 2 Nicotinamide adenine dinucleotide phosphate <-> 2 H+ + Hydroxymethylglutaryl-CoA + 2 Nicotinamide adenine dinucleotide phosphate - reduced in the cytosol. Hydroxymethylglutaryl CoA reductase (EC 1.1.1.34), encoded by COBRAProtein316 [BGL52_RS09235].
- Coenzyme A + H+ + Hydroxymethylglutaryl-CoA <-> Acetoacetyl-CoA + Acetyl-CoA + H2O in the cytosol. Hydroxymethylglutaryl CoA synthase (EC 4.1.3.5), encoded by COBRAProtein317 [BGL52_RS09230].
- 2 Acetyl-CoA -> Acetoacetyl-CoA + Coenzyme A in the cytosol. acetyl-CoA C-acetyltransferase (EC 2.3.1.9), encoded by COBRAProtein39 [BGL52_RS09240].
- ATP + (R)-Mevalonate -> (R)-5-Phosphomevalonate + ADP + H+ in the cytosol. mevalonate kinase (EC 2.7.1.36), encoded by COBRAProtein361 [BGL52_RS07760].
- (R)-5-Phosphomevalonate + ATP -> (R)-5-Diphosphomevalonate + ADP in the cytosol. phosphomevalonate kinase (EC 2.7.4.2), encoded by COBRAProtein431 [BGL52_RS05495].
- (R)-5-Diphosphomevalonate + ATP -> ADP + CO2 + Isopentenyl diphosphate + Phosphate in the cytosol. diphosphomevalonate decarboxylase (EC 4.1.1.33), encoded by COBRAProtein186 [BGL52_RS07765].
- Dimethylallyl diphosphate + Isopentenyl diphosphate -> Geranyl diphosphate + Diphosphate in the cytosol. dimethylallyltranstransferase (EC 2.5.1.1), encoded by COBRAProtein184 [BGL52_RS08455].
- Geranyl diphosphate + Isopentenyl diphosphate -> Farnesyl diphosphate + Diphosphate in the cytosol. geranyltranstransferase (EC 2.5.1.10), encoded by COBRAProtein184 [BGL52_RS08455].
- Farnesyl diphosphate + 8 Isopentenyl diphosphate -> 8 Diphosphate + Undecaprenyl diphosphate in the cytosol. Undecaprenyl diphosphate synthase (EC 2.5.1.31), encoded by COBRAProtein518 [BGL52_RS11695] and COBRAProtein516 [BGL52_RS08170] and COBRAProtein393 [BGL52_RS11685] and COBRAProtein517 [BGL52_RS10915].
- Farnesyl diphosphate + Isopentenyl diphosphate -> Geranylgeranyl diphosphate + Diphosphate in the cytosol. geranylgeranyl diphosphate synthase (EC 2.5.1.29), encoded by COBRAProtein393 [BGL52_RS11685] or COBRAProtein178 [BGL52_RS11655].
- Farnesyl diphosphate + 4 Isopentenyl diphosphate -> all trans Heptaprenyl diphosphate + 4 Diphosphate in the cytosol. prenyl transferase (EC 2.5.1.29), encoded by COBRAProtein393 [BGL52_RS11685] or COBRAProtein178 [BGL52_RS11655].
- 1,4-Dihydroxy-2-naphthoate + all trans Heptaprenyl diphosphate + Nicotinamide adenine dinucleotide -> 2-Demethylmenaquinone-7 + CO2 + Nicotinamide adenine dinucleotide - reduced + Diphosphate in the cytosol. 1 4 dihydroxy 2 naphthoate octaprenyltransferase (EC 2.5.1.74), encoded by COBRAProtein177 [BGL52_RS10910] or COBRAProtein178 [BGL52_RS11655] or COBRAProtein179 [BGL52_RS11660].
- 2-Demethylmenaquinone-7 + S-Adenosyl-L-methionine -> S-Adenosyl-L-homocysteine + H+ + Menaquinone 7 in the cytosol. S adenosylmethione2 demethylmenaquinone methyltransferase (EC 2.1.1.163), encoded by COBRAProtein92 [BGL52_RS07810].
- Farnesyl diphosphate + Isopentenyl diphosphate -> Diphosphate + Trans,trans,cis-Geranylgeranyl diphosphate in the cytosol. Farnesyl diphosphate Isopentenyl diphosphate farnesyl cistransferase (EC 2.5.1.1), encoded by COBRAProtein516 [BGL52_RS08170].
- Isopentenyl diphosphate <-> Dimethylallyl diphosphate in the cytosol. isopentenyl-diphosphate D-isomerase (EC 5.3.3.2), encoded by COBRAProtein331 [BGL52_RS07770].
- geranylgeranyl diphosphate synthase + 5 Isopentenyl diphosphate -> all trans Octaprenyl diphosphate + 5 Diphosphate in the cytosol. geranylgeranyl diphosphate synthase (EC 2.5.1.90), encoded by COBRAProtein393 [BGL52_RS11685] or COBRAProtein178 [BGL52_RS11655].
- 1.5 O2 + Protoporphyrinogen IX -> 3 H2O + Protoporphyrin in the cytosol. protoporphyrinogen oxidase (aerobic) (EC 1.3.3.4), encoded by COBRAProtein437 [BGL52_RS06135] or COBRAProtein438 [BGL52_RS08095].
- Fe2 + Protoporphyrin -> 2 H+ + Protoheme in the cytosol. Ferrochelatase (EC 4.99.1.1), encoded by COBRAProtein200 [BGL52_RS09970].
- Adenosyl cobyrinate diamide + 4 ATP + 4 L-Glutamine + 4 H2O -> Adenosyl-cobyric acid + 4 ADP + 4 L-Glutamate + 4 H+ + 4 Phosphate in the cytosol. Adenosylcobyric acid synthase (glutamine-hydrolysing) (EC 6.3.5.10), encoded by COBRAProtein533 [BGL52_RS01070].
- Coenzyme A + (R)-Mevalonate + 2 Nicotinamide adenine dinucleotide -> 2 H+ + Hydroxymethylglutaryl-CoA + 2 Nicotinamide adenine dinucleotide - reduced in the cytosol. (R)-Mevalonate:NAD+ oxidoreductase (CoA-acetylating) (EC 1.1.1.88), encoded by COBRAProtein316 [BGL52_RS09235].
- succyca -> 2 Succinyl 6 hydroxy 2 4 cyclohexadiene 1 carboxylate + Pyruvate in the cytosol. 2-succinyl-6-hydroxy-2,4-cyclohexadiene-1-carboxylate synthase (EC 4.2.99.20), encoded by COBRAProtein583 [BGL52_RS13315].
- 2 Succinyl 6 hydroxy 2 4 cyclohexadiene 1 carboxylate -> H2O + o_Succinylbenzoate in the cytosol. O succinylbenzoate CoA synthase (EC 4.2.1.113), encoded by COBRAProtein623 [BGL52_RS02300].
- ATP + Coenzyme A + o_Succinylbenzoate -> AMP + Diphosphate + O Succinylbenzoyl CoA in the cytosol. o succinylbenzoate CoA ligase (EC 6.2.1.26), encoded by COBRAProtein532 [BGL52_RS12375].